Pathway figure: Summary of the cellular metabolic effects of hyperglycemia in cancer
Paper: Hyperglycemia and Chemoresistance in Breast Cancer: From Cellular Mechanisms to Treatment Response. Jie Qiu, et al. Front Oncol. 2021;11:628359. PMC7947364, F1
Text mining of the figure suggests these Homo sapiens genes: USP6NL, EGFR, IGF1R, CDH1, HK2, FASN, GRB2

Caption: Summary of the cellular metabolic effects of hyperglycemia in cancer. GLUT1, Glucose transporter 1; PPP, Pentose phosphate pathway; EGFR, Epidermal growth factor receptor; IF, Inflammatory factors; TF, Transcription factors; HIF, Hypoxia-inducible factor-1; HK2, Hexokinase2; PKM1, Pyruvate kinase M1; EMT, Epithelial-mesenchymal transition; FASN/FAS, Fatty acid synthase; ER, Estrogen receptor; IGF, Insulin growth factor; PI3K, Intracellular phosphatidylinositol kinase; AKT, Protein kinase B; mTOR, Mammalian target of rapamycin; Grb2, Growth factor receptor-bound protein2; MAPK, Mitogen-activated protein kinase.
